Left side:
- guanosine 5'-tetraphosphate [guanosine 5'-tetraphosphate(5-)]: CHEBI:747355; formula C10H12N5O17P4, charge -5
- H2O [water]: CHEBI:15377; formula H2O, charge 0; SMILES O
Right side:
- GTP [GTP(4−)]: CHEBI:37565; formula C10H12N5O14P3, charge -4; SMILES Nc1nc2c(ncn2[C@@H]2O[C@H](COP(=O)([O-])OP(=O)([O-])OP(=O)([O-])[O-])[C@@H](O)[C@H]2O)c(=O)[nH]1
- phosphate [hydrogenphosphate]: CHEBI:43474; formula HO4P, charge -2; SMILES O=P([O-])([O-])O
- H(+) [hydron]: CHEBI:15378; formula H, charge 1; SMILES [H+]
Status: approved, chemically balanced.

Enzymes curated in Swiss-Prot (4 proteins, 4 organisms):
- Homo sapiens (Human): PRUNE1, Exopolyphosphatase PRUNE1 (Q86TP1; physiological direction left-to-right; experimental; PMID:18700747)
- Bos taurus (Bovine): PRUNE1, Exopolyphosphatase PRUNE1 (Q5E9Y6; physiological direction left-to-right; by similarity)
- Mus musculus (Mouse): Prune1, Exopolyphosphatase PRUNE1 (Q8BIW1; physiological direction left-to-right; by similarity)
- Rattus norvegicus (Rat): Prune1, Exopolyphosphatase PRUNE1 (Q6AYG3; physiological direction left-to-right; by similarity)

Literature: PMID:12121577, PMID:18700747

These participants make up RHEA:86815: guanosine 5'-tetraphosphate + H2O = GTP + phosphate + H(+)
